# probable acyl-CoA thiolase (PA2940)

Organism: Pseudomonas aeruginosa PAO1
Location: Cytoplasmic
General function: metabolic process
Specific function: transferase activity, transferring acyl groups other than amino-acyl groups, catalytic activity

## Reactions
a 2,3,4-saturated fatty acyl CoA + acetyl-CoA <= a 3-oxoacyl-CoA + coenzyme A
octanoyl-CoA + acetyl-CoA <= 3-oxodecanoyl-CoA + coenzyme A

## Gene Ontology
Function: transferase activity, transferring acyl groups other than amino-acyl groups; catalytic activity
Process: metabolic process